Transcription factor: Mkl1 (myocardin related transcription factor A)
Species: Mus musculus
Database: TRRUST v2
Content: regulatory links found by sentence-based text mining and checked by hand

Activated targets (2):
- Tagln (transgelin): PMID 14970199
- Id3 (inhibitor of DNA binding 3): PMID 18477564

Targets, direction not stated (2):
- Edn1 (endothelin 1): PMID 25446178
- Srf (serum response factor): PMID 14565952
